Curated chemical-gene interactions, Comparative Toxicogenomics Database
Organism: Rattus norvegicus

The compound analog results in increased expression of mRNA:
- Acaca, Acox1, Cyp2b2, Cyp3a23-3a1, Cyp4a1, Cyp7a1, Fasn, Mal, Pcna, Por, Thrsp, Ugt1a1 (PMID 21878386)

The compound results in increased expression of mRNA:
- Acot1, Acox1, Cyp4a1 (PMID 19407336)
- Ehhadh (PMID 34695511)
- Pax8 (PMID 22071372)

The compound results in decreased expression of mRNA:
- Fdft1, Hadha, Hadhb, Hhex (PMID 22071372)

The compound analog results in decreased expression of mRNA:
- Apoa1, Cyp1a1, Dio1 (PMID 21878386)

The compound binds to protein:
- Alb (PMID 38518100)

The compound affects the expression of mRNA:
- Apoa4 (PMID 22071372)

Interactions in context:
- the compound affects the reaction [perfluorooctanoic acid results in increased expression of EHHADH mRNA] (PMID 34695511)

Compound: perfluorobutyric acid (MeSH C033094)
